valilactone
Homo sapiens, Comparative Toxicogenomics Database, MeSH C054478

Valilactone results in decreased activity of protein:
- FASN (PMID 18710210)
